IL1RL1 (interleukin 33 receptor)
Homo sapiens, PhosphoSitePlus regulatory sites

Protein type: Membrane protein, integral; Receptor, cytokine
UniProt: Q01638

Modified sites with a known effect (1):
- K511 ubiquitylation: MKVQGTIkWREDHIA | function: protein stabilization; phosphorylation | process: transcription, induced; signaling pathway regulation | note: Il-33?induced phosphorylation, induction of downstream inflammatory genes | PMID 35238669
